1-hydroxyvitamin D5
Mus musculus, Comparative Toxicogenomics Database, MeSH C103958

1-hydroxyvitamin D5 results in decreased expression of protein:
- Ctnnb1, Ppard (PMID 16051482)

1-hydroxyvitamin D5 results in increased expression of protein:
- Vdr (PMID 16051482)
